Reactions and enzymes of one metabolic pathway
1. S-adenosyl-L-methionine + 6-demethylsterigmatocystin = S-adenosyl-L-homocysteine + sterigmatocystin + H+
   enzyme: demethylsterigmatocystin 6-O-methyltransferase (EC 2.1.1.109)
   note: natural substrates
   ids: KEGG R03112; MetaCyc 2.1.1.109-RXN; BRENDA BR43868
2. (4S,8R)-2,19-dihydroxy-7,9-dioxapentacyclo[10.8.0.03,10.04,8.04,19]icosa-1,3(10),5,11,14,16-hexaene-13,18,20-trione + dioxygen + NADPH + H+ = (4S,8R)-2,20-dihydroxy-7,9,13-trioxapentacyclo[10.9.0.03,10.04,8.015,20]henicosa-1,3(10),5,11,15,17-hexaene-14,19,21-trione + H2O + NADP+
   enzyme: no enzyme assigned
   note: natural substrates
   ids: MetaCyc RXN-21574
3. 16-deoxyversicolorin A + reduced [NADPH-hemoprotein reductase] + dioxygen = 16-deoxyversicolorin A epoxide + oxidized [NADPH-hemoprotein reductase] + H2O
   enzyme:  (EC 1.14.14)
   note: natural substrates, generic, protein
   ids: MetaCyc RXN-21581
4. versicolorin B + NADP+ = versicolorin A + NADPH + H+
   enzyme:  (EC 1.3.1)
   note: natural substrates
   ids: MetaCyc RXN-9495
5. (4S,8R)-2,20-dihydroxy-7,9,13-trioxapentacyclo[10.9.0.03,10.04,8.015,20]henicosa-1,3(10),5,11,15,17-hexaene-14,19,21-trione = 6-demethylsterigmatocystin + CO2
   enzyme:  (EC 4.1.1)
   note: natural substrates
   ids: MetaCyc RXN-21575
6. 16-deoxyversicolorin A epoxide = (4S,8R)-2,19-dihydroxy-7,9-dioxapentacyclo[10.8.0.03,10.04,8.04,19]icosa-1,3(10),5,11,14,16-hexaene-13,18,20-trione
   enzyme: no enzyme assigned
   note: natural substrates
   ids: MetaCyc RXN-21582
7. versicolorin A + reduced two electron carrier + H+ = (4S,8R)-2,13,16,20-tetrahydroxy-7,9-dioxapentacyclo[10.8.0.03,10.04,8.04,19]icosa-1(12),2,5,10,13,16,19-heptaen-18-one + oxidized electron carrier
   enzyme: no enzyme assigned
   note: natural substrates, generic
   ids: MetaCyc RXN-21578
8. (4S,8R)-2,13,16,20-tetrahydroxy-7,9-dioxapentacyclo[10.8.0.03,10.04,8.04,19]icosa-1(12),2,5,10,13,16,19-heptaen-18-one + NADPH + H+ = (4S,8R,16R)-2,13,16,20-tetrahydroxy-7,9-dioxapentacyclo[10.8.0.03,10.04,8.014,19]icosa-1(12),2,5,10,13,19-hexaen-18-one + NADP+
   enzyme:  (EC 1.3.1)
   note: natural substrates
   ids: MetaCyc RXN-21576
9. (4S,8R,16R)-2,13,16,20-tetrahydroxy-7,9-dioxapentacyclo[10.8.0.03,10.04,8.014,19]icosa-1(12),2,5,10,13,19-hexaen-18-one + oxidized electron carrier = 16-deoxyversicolorin A + H2O + reduced two electron carrier
   enzyme: no enzyme assigned
   note: natural substrates, generic
   ids: MetaCyc RXN-21577
Gene names in square brackets are Swiss-Prot proteins with that EC number.

Pathway: sterigmatocystin biosynthesis (MetaCyc pathway; reactions matched in BKMS-react)